Galactose metabolism in Escherichia coli O139:H28 (strain E24377A / ETEC)

Class: Carbohydrate metabolism

Member: Galactokinase, gene galK (EcE24377A_0784), UniProt A7ZJD2, EC 2.7.1.6
  alpha-D-galactose + ATP = alpha-D-galactose 1-phosphate + ADP + H(+) [RHEA:13553]
  Location: Cytoplasm
  Evidence for the pathway: by sequence model
